Glycolysis/Gluconeogenesis in Acetobacter fabarum
Subsystem of Ankrah2021 - Genome scale metabolic model of Drosophila gut microbe Acetobacter fabarum (BioModels MODEL2002040002), a genome-scale metabolic model of Acetobacter fabarum. It holds 4 reactions and 10 genes.

1. Fructose-bisphosphatase, EC 3.1.3.11
   D-Fructose 1,6-bisphosphate + H2O -> D-Fructose 6-phosphate + Phosphate  (cytoplasm)
   Genes: HK20_05055

2. Triose-phosphate isomerase, EC 5.3.1.1
   Glyceraldehyde 3-phosphate <-> Dihydroxyacetone phosphate  (cytoplasm)
   Genes: HK20_01600

3. Glyceraldehyde-3-phosphate dehydrogenase, EC 1.2.1.12
   Glyceraldehyde 3-phosphate + NAD+ + Phosphate <-> 3-Phospho-D-glyceroyl phosphate + H+ + NADH  (cytoplasm)
   Genes: HK20_07165

4. Pyruvate dehydrogenase, EC 1.8.1.4, 1.2.4.1, 2.3.1.12
   CoA + NAD+ + Pyruvate -> Acetyl-CoA + CO2 + NADH  (cytoplasm)
   Genes: HK20_01565 and HK20_01555 and (HK20_01560 or HK20_01720) and (HK20_10295 or HK20_01550) and HK20_03075

Genes: HK20_05055, HK20_01600, HK20_07165, HK20_01565, HK20_01555, HK20_01560, HK20_01720, HK20_10295, HK20_01550, HK20_03075